# MAD2L2
Organism: Homo sapiens

Complexes listed under this subunit:
1. SHLD3, SHLD2, MAD2L2 x2 [PDB; PDB:6kto]
2. CHAMP1, MAD2L2 [PDB; PDB:5xpt, PDB:5xpu]
3. TRIP13 x6, SHLD3 x2, MAD2L2 x4 [PDB; PDB:7l9p]
4. zeta DNA polymerase complex: REV3L, NEXMIF, MAD2L2 [Compleat; PMID 8658138]
5. REV3L x2, MAD2L2 x2 [PDB; PDB:3abe, PDB:6bcd, PDB:6bi7, PDB:3abd, PDB:6bc8]
6. SHLD3 x2, MAD2L2 x2 [PDB; PDB:6k08, PDB:6m7b, PDB:6ve5, PDB:6ww9, PDB:6m7a, PDB:6k07, PDB:6wwa]
7. Shieldin complex: SHLD3, SHLD2, SHLD1, MAD2L2 [CORUM, ComplexPortal; PMID 30022168, 14755292, 29656893]
8. DNA polymerase zeta complex: REV3L, POLD2, POLD3, MAD2L2 [ComplexPortal; PMID 24449906, 31410467, 14755292, 23143872; PDB:3abd]